Reaction: alpha-D-ribulose + 2 H(+) + 2 Ferrocytochrome c = ribitol + 2 Ferricytochrome c
Mass and charge balanced.
Compounds:
- alpha-D-ribulose (MNXM1371691; chebi:28552), C5H10O5, charge 0, SMILES OC[C@]1(O)OC[C@@H](O)[C@H]1O
- H(+) (MNXM1; mnx:PROTON), H, charge 1, SMILES [H+]
- Ferrocytochrome c (MNXM731957; keggC:C00126), C42H44FeN8O8S2*4, charge 0, SMILES [*]NC(=O)[C@H](CSC(C)C1=C(C)/C2=C/C3=C(C(C)SC[C@H](NC([*])=O)C(=O)N[*])C(C)=C4/C=C5\N=C(/C=C6C(/CCC(=O)O)=C(C)/C(=C/C1=N2)N/6[Fe]N43)C(CCC(=O)O)=C5C)NC([*])=O
- ribitol (MNXM1820; chebi:15963), C5H12O5, charge 0, SMILES OC[C@@H](O)[C@@H](O)[C@@H](O)CO
- Ferricytochrome c (MNXM731952; keggC:C00125), C42H44FeN8O8S2*4, charge 1, SMILES [*]NC(=O)[C@H](CSC(C)C1=C(C)/C2=C/C3=C(C(C)SC[C@H](NC([*])=O)C(=O)N[*])C(C)=C4/C=C5\N=C(/C=C6C(/CCC(=O)O)=C(C)/C(=C/C1=N2)N/6[Fe+]N43)C(CCC(=O)O)=C5C)NC([*])=O

The same reaction in each source database:
- KEGG: Ribitol + 2 Ferricytochrome c <=> D-Ribulose + 2 Ferrocytochrome c + 2 H+

Names: ribitol:ferricytochrome-c 2-oxidoreductase; mannitol dehydrogenase (cytochrome)
EC numbers: 1.1.2.2 (mannitol dehydrogenase (cytochrome))
Source identifiers: KEGG R01892
MetaNetX MNXR152305
